A biochemical reaction

[Equation]
N,N-Dimethylglycine + Tetrahydrofolate + Electron-transferring flavoprotein <=> Sarcosine + 5,10-Methylenetetrahydrofolate + Reduced electron-transferring flavoprotein

[Compounds]
- Tetrahydrofolate (C00101, C19H23N7O6)
- 5,10-Methylenetetrahydrofolate (C00143, C20H23N7O6)
- Sarcosine (C00213, C3H7NO2)
- N,N-Dimethylglycine (C01026, C4H9NO2)
- Electron-transferring flavoprotein (C04253)
- Reduced electron-transferring flavoprotein (C04570)

[Substrate-product pairs]
- Sarcosine / N,N-Dimethylglycine (RC00181)

[Pathways]
- Glycine, serine and threonine metabolism (map00260)
- One carbon pool by folate (map00670)
- Metabolic pathways (map01100)

[Modules]
- Betaine metabolism, animals, betaine => glycine (M00974)
- Betaine degradation, bacteria, betaine => pyruvate (M00975)

The reaction described above: N,N-dimethylglycine,5,6,7,8-tetrahydrofolate:electron-transferflavoprotein oxidoreductase (demethylating,5,10-methylenetetrahydrofolate-forming)
KEGG reaction R01565

[Enzymes]
- 1.5.99.3 L-pipecolate dehydrogenase (EC 1.5.8.4)

[Orthologs]
- dimethylglycine dehydrogenase (DMGDH, K00315): human DMGDH

[Cross-references]
- RHEA: 52859
